EC 1.1.1.132: GDP-mannose 6-dehydrogenase

Reaction catalysed:
- GDP-alpha-D-mannose + 2 NAD(+) + H2O = GDP-alpha-D-mannuronate + 2 NADH + 3 H(+)
Comments:
- Also uses the corresponding deoxynucleoside diphosphate derivative as a substrate.
Class: Oxidoreductases (EC 1.-.-.-) > Acting on the CH-OH group of donors (EC 1.1.-.-) > With NAD(+) or NADP(+) as acceptor (EC 1.1.1.-)
Rhea reactions: GDP-alpha-D-mannose + 2 NAD(+) + H2O = GDP-alpha-D-mannuronate + 2 NADH + 3 H(+) (RHEA:21728)
Pathways recorded on its proteins:
- Glycan biosynthesis; alginate biosynthesis (6)

Swiss-Prot proteins (6 in 6 organisms):
- Azotobacter vinelandii: algD (P51585)
- Pseudomonas aeruginosa (strain ATCC 15692 / DSM 22644 / CIP 104116 / JCM 14847 / LMG 12228 / 1C / PRS 101 / PAO1): algD (P11759)
- Pseudomonas putida (strain ATCC 47054 / DSM 6125 / CFBP 8728 / NCIMB 11950 / KT2440): algD (Q88NC4)
- Pseudomonas savastanoi pv. phaseolicola (Pseudomonas syringae pv. phaseolicola): algD (O07299)
- Pseudomonas syringae pv. syringae: algD (P59793)
- Pseudomonas syringae pv. tomato (strain ATCC BAA-871 / DC3000): algD (Q887P8)
